Relations of Homo sapiens BBOX1 in Comparative Toxicogenomics Database, through Pathway Commons
This database curates links between chemicals and genes. Its gene-to-gene pairs are inferred by rule, often only because both genes are linked to the same chemical, so the cited papers may not show a direct effect.

BBOX1 changes the state of APP [PMID 21439360, 33290254]; BID [PMID 21439360, 32478940]; CASP3 [PMID 21439360, 32478940]; PTK2 [PMID 21439360, 32478940]; SLC22A5 [PMID 19539806, 21439360].
BBOX1 controls consumption of 4-(trimethylammonio)butanoate [PMID 6497835, 9753662, 20599753, 21439360].
BBOX1 controls production of Carnitine [PMID 21439360].
BBOX1 has its expression controlled by TGFB1 [PMID 30165855].
BBOX1 is affected by 17alpha-ethynylestradiol [PMID 18936297, 20170705, 25064622]; 17beta-estradiol [PMID 20106945, 30165855]; 2,3,7,8-tetrachlorodibenzodioxine [PMID 11007951, 21215274, 21724226, 22298810, 26159488]; Aluminum [PMID 21439360]; Arsenic [PMID 32525701]; CGP 52608 [PMID 28238834]; O-methyleugenol [PMID 32234424]; Resveratrol [PMID 23557933]; S-(1,2-dichlorovinyl)-L-cysteine [PMID 35811015]; aflatoxin B1 [PMID 19770486, 20106945, 22100608, 27153756, 30157460]; all-trans-retinoic acid [PMID 16249480, 23830798]; amiodarone [PMID 19774075]; benzo[a]pyrene [PMID 32234424]; bisphenol A [PMID 20170705, 21786754, 22576693]; cadmium atom [PMID 21120746]; cisplatin [PMID 25450742]; cycloheximide [PMID 11007951]; cyclosporin A [PMID 20106945, 23830897, 25064622, 27989131, 30008028]; doxorubicin [PMID 30031762]; endosulfan [PMID 26159488]; hydrogen peroxide [PMID 21439360]; isoniazide [PMID 30008028]; lead(0) [PMID 28903495]; lipopolysaccharide [PMID 35811015]; methylmercury chloride [PMID 34089799].
BBOX1 is affected by ochratoxin A [PMID 30008028]; paracetamol [PMID 18544908, 29067470, 30008028]; potassium bromate [PMID 30008028]; valproic acid [PMID 25064622, 29154799, 30008028, 35594946]; zoledronic acid [PMID 24714768].
BBOX1 is in a complex with RORA.